MNXR167366: reaction in the MetaNetX namespace

Reaction: a 1-acyl-sn-glycero-3-phosphocholine + (9Z)-hexadecenoyl-CoA = 1-acyl-2-(9Z)-hexadecenoyl-sn-glycero-3-phosphocholine + CoA
Not balanced or not checked.
Compounds:
- a 1-acyl-sn-glycero-3-phosphocholine (MNXM1108002; chebi:58168), C9H19NO7P*, charge 0, SMILES [*]C(=O)OC[C@@H](O)COP(=O)([O-])OCC[N+](C)(C)C
- (9Z)-hexadecenoyl-CoA (MNXM1364251; chebi:61540), C37H60N7O17P3S, charge -4, SMILES CCCCCC/C=C\CCCCCCCC(=O)SCCNC(=O)CCNC(=O)[C@H](O)C(C)(C)COP(=O)([O-])OP(=O)([O-])OC[C@H]1O[C@@H](N2C=NC3=C2N=CN=C3N)[C@H](O)[C@@H]1OP(=O)([O-])[O-]
- 1-acyl-2-(9Z)-hexadecenoyl-sn-glycero-3-phosphocholine (MNXM150003; chebi:75240), C25H47NO8P*, charge 0, SMILES [*]C(=O)OC[C@H](COP(=O)([O-])OCC[N+](C)(C)C)OC(=O)CCCCCCC/C=C\CCCCCC
- CoA (MNXM727276; chebi:57287), C21H32N7O16P3S, charge -4, SMILES CC(C)(COP(=O)([O-])OP(=O)([O-])OC[C@H]1O[C@@H](N2C=NC3=C2N=CN=C3N)[C@H](O)[C@@H]1OP(=O)([O-])[O-])[C@@H](O)C(=O)NCCC(=O)NCCS

The same reaction in each source database:
- Rhea 37723: (9Z)-hexadecenoyl-CoA + a 1-acyl-sn-glycero-3-phosphocholine = 1-acyl-2-(9Z)-hexadecenoyl-sn-glycero-3-phosphocholine + CoA
